PCDHAC1
Organism: Homo sapiens
Identifier: Q9H158
Protein name: Protocadherin alpha-C1

Regulation collected from pathway and interaction resources:
- PCDHAC1 (Protocadherin alpha-C1) acts on PCDHAC1 [CellChatDB; PMID 32694982, 35253643]
- IL20RA (Interleukin-20 receptor subunit alpha) acts on PCDHAC1 [Cellinker; PMID 32589946]
- SIGLEC7 (Sialic acid-binding Ig-like lectin 7) acts on PCDHAC1 [Cellinker; PMID 32589946]
- TNFRSF11B (Tumor necrosis factor receptor superfamily member 11B) acts on PCDHAC1 [Cellinker; PMID 32589946]

Intercellular roles and location: adhesion, cell adhesion, cell surface, cell surface ligand, intracellular, plasma membrane, plasma membrane transmembrane, receptor, transmembrane